MIR4508 (Homo sapiens): relations recorded in Comparative Toxicogenomics Database

MIR4508 is affected by 17beta-estradiol [PMID 30328349]; Licochalcone B [PMID 33647349]; paraquat [PMID 28619522]; progesterone [PMID 30328349]; sodium arsenite [PMID 29207610].